Astemizole H1 Antihistamine Smooth Muscle Relaxation Action Pathway (SMP0174942, PW176628)

Organism: Homo sapiens
Category: Metabolite Pathway / Drug Action

Proteins
Protein kinase C alpha type (PRKCA, P17252); Myosin light chain kinase, smooth muscle (MYLK, Q15746); Histamine H1 receptor (HRH1, P35367); Voltage-dependent P/Q-type calcium channel subunit alpha-1A (CACNA1A, O00555); Voltage-dependent L-type calcium channel subunit beta-1 (CACNB1, Q02641); Voltage-dependent calcium channel subunit alpha-2/delta-2 (CACNA2D2, Q9NY47); Inositol 1,4,5-trisphosphate receptor type 1 (ITPR1, Q14643); Myosin light chain 3 (MYL3, P08590); Calmodulin-1 (CALM1, P0DP23); Phospholipase; Calmodulin; Kinase

Genes in the diagram
GNAQ, PLCB1, PPP1CB

Compounds and other labels in the diagram
Astemizole; Calcium; diacylglycerol; Histamine; Inhibition; Inositol 1,4,5-trisphosphate; Magnesium; Manganese; Phosphatidylinositol 4,5-bisphosphate; Protein

Summary
Astemizole is a second generation antihistamine used to treat allergy symptoms. H1-antihistamines interfere with the agonist action of histamine at the H1 receptor and are administered to attenuate inflammatory process in order to treat conditions such as allergic rhinitis, allergic conjunctivitis, and urticaria. H1-antihistamines act on H1 receptors in T-cells to inhibit the immune response, in blood vessels to constrict dilated blood vessels, and in smooth muscles of lungs and intestines to relax those muscles. H1-antihistamines interfere with the agonist action of histamine at the H1 receptor and are administered to attenuate inflammatory process in order to treat conditions such as allergic rhinitis, allergic conjunctivitis, and urticaria. H1-antihistamines act on H1 receptors in T-cells to inhibit the immune response, in blood vessels to constrict dilated blood vessels, and in smooth muscles of lungs and intestines to relax those muscles. Allergies causes blood vessel dilation which causes swelling (edema) and fluid leakage. Astemizole also inhibits the H1 histamine receptor on bronchiole smooth muscle myocytes. This normally activates the Gq signalling cascade which activates phospholipase C which catalyzes the production of Inositol 1,4,5-trisphosphate (IP3) and Diacylglycerol (DAG). Because of the inhibition, IP3 doesn't activate the release of calcium from the sarcoplasmic reticulum, and DAG doesn't activate the release of calcium into the cytosol of the endothelial cell. This causes a low concentration of calcium in the cytosol, and it, therefore, cannot bind to calmodulin.Calcium bound calmodulin is required for the activation of myosin light chain kinase. This prevents the phosphorylation of myosin light chain 3, causing an accumulation of myosin light chain 3. This causes muscle relaxation, opening up the bronchioles in the lungs, making breathing easier.

References
PMID 29126136, PMID 17139284, PMID 17016423, PMID 6387510, PMID 6385987, PMID 7925473, PMID 12508121, PMID 3417683, PMID 3357795, PMID 2789520, PMID 11118617, PMID 10760467, PMID 9628581, PMID 10198165